The Potential Role of Hedgehog Signaling in the Luminal/Basal Phenotype of Breast Epithelia and in Breast Cancer Invasion and Metastasis
PMC4586799

Possible Homo sapiens genes, matched automatically to the figure's text: IHH, DHH, ENO1, SMO, GSK3B, SUFU
